Npy4r (MGI:MGI:105374)
Organism: Mus musculus
Type: Gene Ontology causal activity model

Annotated activities:
- Npy4r has pancreatic polypeptide receptor activity [PMID 10698177]
- Npy4r has peptide YY receptor activity [PMID 10698177]